A compound

Properties
- Formula: C8H15NO3
- Exact mass: 173.1052
- Mol weight: 173.21

Reactions
- Acetyl-CoA + L-Leucine <=> CoA + this compound (R01089, EC 2.3.1.66)

This compound is N-Acetyl-L-leucine.
KEGG compound C02710

Comment
- Same as: D12967

Cross-references
- CAS: 1188-21-2
- PubChem: 5673
- ChEBI: 17786
- PDB-CCD: LAY[PDBj]
- J-GLOBAL: J23.189D
